Pathway figure: Changes in proteins involved in carbon metabolism and oxidative stress metabolic pathway
Paper: Transcriptomic Analysis of Pichia pastoris (Komagataella phaffii) GS115 During Heterologous Protein Production Using a High-Cell-Density Fed-Batch Cultivation Strategy. Chengbo Zhang, et al. Front Microbiol. 2020;11:463. PMC7098997, F3
Automatic matches of the figure's words to Homo sapiens gene names (unchecked): CAT, MAL, DLD

Caption: Changes in proteins involved in carbon metabolism and oxidative stress metabolic pathway. was the first study to report that the methanol assimilation pathway localized to peroxisomes.
